One subsystem of iS_1188, a genome-scale metabolic model of Shigella flexneri 2a str. 2457T: 18 reactions and 19 genes.

reaction | equation | compartment | EC | gene rule | PMID
Aspartate kinase | L-Aspartate + ATP ⇌ 4-Phospho-L-aspartate + ADP | cytosol | 2.7.2.4 | thrA [S0002] or metL [S3729] or lysC [S3550] | -
Aspartate-semialdehyde dehydrogenase | L-Aspartate 4-semialdehyde + NADP+ + Phosphate ⇌ 4-Phospho-L-aspartate + H+ + NADPH | cytosol | 1.2.1.11 | asd [S4307] | -
L-allo-threonine dehydrogenase | L-Allo-threonine + NADP+ ⇌ L-2-Amino-3-oxobutanoate + H+ + NADPH | cytosol | 1.1.1.381 | ydfG [S1681] | -
L-2-amino-3-oxobutanoate decarboxylation (spontaneous) | L-2-Amino-3-oxobutanoate + H+ → Aminoacetone + CO2 | cytosol | 1.1.1.381 | thrL [S0001] | -
Homoserine dehydrogenase (NADPH) | L-Homoserine + NADP+ ⇌ L-Aspartate 4-semialdehyde + H+ + NADPH | cytosol | 1.1.1.3 | metL [S3729] or thrA [S0002] | -
Dihydrodipicolinate synthase | L-Aspartate 4-semialdehyde + Pyruvate → 2,3-Dihydrodipicolinate + 2 H2O + H+ | cytosol | - | dapA [S2671] | -
Dihydrodipicolinate reductase (NADPH) | 2,3-Dihydrodipicolinate + H+ + NADPH → NADP+ + 2,3,4,5-Tetrahydrodipicolinate | cytosol | 1.3.1.26 | dapB [S0030] | -
Tetrahydrodipicolinate succinylase | H2O + Succinyl-CoA + 2,3,4,5-Tetrahydrodipicolinate → CoA + N-Succinyl-2-L-amino-6-oxoheptanedioate | cytosol | 2.3.1.117 | dapD [S0159] | -
Succinyldiaminopimelate transaminase | 2-Oxoglutarate + N-Succinyl-LL-2,6-diaminoheptanedioate ⇌ L-Glutamate + N-Succinyl-2-L-amino-6-oxoheptanedioate | cytosol | 2.6.1.17 | argD [S4385] | -
Homoserine kinase | ATP + L-Homoserine → ADP + H+ + O-Phospho-L-homoserine | cytosol | 2.7.1.39 | thrB [S0003] | -
Threonine synthase | H2O + O-Phospho-L-homoserine → Phosphate + L-Threonine | cytosol | 4.2.3.1 | thrC [S0004] | -
Threonine aldolase | L-Threonine → Acetaldehyde + Glycine | cytosol | 4.1.2.5, 4.1.2.48 | glyA [S2770] or ybjU [S0866] | -
Phospho-L-threonine phosphatase (periplasmic) | H2O + L-Threonine O-3-phosphate → Phosphate + L-Threonine | periplasm | 3.1.3 | aphA [S3580] | -
Succinyl-diaminopimelate desuccinylase | H2O + N-Succinyl-LL-2,6-diaminoheptanedioate → LL-2,6-Diaminoheptanedioate + Succinate | cytosol | 3.5.1.18 | dapE [S2665] | -
Diaminopimelate epimerase | LL-2,6-Diaminoheptanedioate ⇌ Meso-2,6-Diaminoheptanedioate | cytosol | 5.1.1.7 | dapF [S3869] | -
Diaminopimelate decarboxylase | Meso-2,6-Diaminoheptanedioate + H+ → CO2 + L-Lysine | cytosol | 4.1.1.20 | lysA [S3046] | -
Lysine decarboxylase | H+ + L-Lysine → 1,5-Diaminopentane + CO2 | cytosol | 4.1.1.18 | ldcC [S0179] | -
L-allo-Threonine Aldolase | L-Allo-threonine → Acetaldehyde + Glycine | cytosol | - | glyA [S2770] or ybjU [S0866] | -

Subsystem: Threonine and Lysine Metabolism